MNXR186479: reaction in the MetaNetX namespace

Reaction: phenylacetone (MNXM4774) = (Z)-methyl(oxido)(1-phenylpropan-2-ylidene)azanium (MNXM818881)
Not balanced or not checked.
Compounds:
- phenylacetone (MNXM4774; chebi:52052), C9H10O, charge 0, SMILES CC(=O)CC1=CC=CC=C1
- (Z)-methyl(oxido)(1-phenylpropan-2-ylidene)azanium (MNXM818881; metacycM:CPD-20962), C10H13NO, charge 0, SMILES C/C(CC1=CC=CC=C1)=[N+](\C)[O-]

The same reaction in each source database:
- MetaCyc RXN-19395: (Z)-methyl(oxido)(1-phenylpropan-2-ylidene)azanium => phenylacetone
- ModelSEED rxn45748: (Z)-methyl(oxido)(1-phenylpropan-2-ylidene)azanium = Phenylacetone
